EC 3.1.3.85: glucosyl-3-phosphoglycerate phosphatase (BRENDA)
BRENDA pathways: glycolate and glyoxylate degradation; mannosylglycerate biosynthesis
KEGG pathways: Fructose and mannose metabolism
MetaCyc pathways: glucosylglycerate biosynthesis I; mannosylglycerate biosynthesis I

Protein:
- Methanococcoides burtonii, Gimesia maris, Rubinisphaera brasiliensis [Costa 2006, Ferreira 2016]
- gpgP (A9QXB5); Persephonella marina [Costa 2007]
- gpgP (P9WIC6); Mycobacterium tuberculosis [Zheng 2014]
- gpgP (P9WIC7); Mycobacterium tuberculosis, Mycobacterium tuberculosis H37Rv [Uddin 2019]
- mpgP (Q84B23); Thermus thermophilus [Costa 2006]

Natural substrates and products:
- 2-O-(alpha-D-glucopyranosyl)-3-phospho-D-glycerate + H2O -> 2-O-(alpha-D-glucopyranosyl)-D-glycerate + phosphate; Mycobacterium tuberculosis, Mycobacterium tuberculosis H37Rv [Uddin 2019]
- 2-O-(alpha-D-glucopyranosyl)-3-phospho-D-glycerate + H2O -> 2-O-(alpha-D-glucopyranosyl)-D-glycerate + phosphate (synthesis of the solute glucosylglycerate proceeds via a two-step pathway involving glucosyl-3-phosphoglycerate synthase (GpgS) and glucosyl-3-phosphoglycerate phosphatase (GpgP)); Methanococcoides burtonii, Thermus thermophilus [Costa 2006]
- 2-O-(alpha-D-glucopyranosyl)-3-phospho-D-glycerate + H2O -> 2-O-(alpha-D-glucosyl)-D-glycerate + phosphate (in Persephonella marina two pathways for synthesis of glucosylglycerate are present: 1. the single-step pathway in with glucosylglycerate synthase (Ggs) catalyzes the synthesis of 2-O-(alpha-D-glucopyranosyl)-D-glycerate in one-step from ADP-glucose and D-glycerate, and 2. the two-step pathway in which glucosyl-3-phosphoglycerate synthase (GpgS) catalyzes the conversion of NDP-glucose and D-3-phosphoglycerate into glucosyl-3-phosphoglycerate, which is then converted to 2-O-(alpha-D-glucopyranosyl)-D-glycerate by glucosyl-3-phosphoglycerate phosphatase (GpgP)); Persephonella marina [Costa 2007]

Substrates and products:
- the enzyme has residual mutase activity but it prefers glucosyl-3-phosphoglycerate over 2-phosphoglycerate as a substrate; Mycobacterium tuberculosis, Mycobacterium tuberculosis H37Rv [Uddin 2019]
- 2-O-(alpha-D-glucopyranosyl)-3-phospho-D-glycerate + H2O -> 2-O-(alpha-D-glucopyranosyl)-D-glycerate + phosphate (the Vmax/Km-value for 2-O-(alpha-D-glucopyranosyl)-3-phospho-D-glycerate is 6-7fold higher than the value for 2-O-(alpha-D-mannopyranosyl)-3-phospho-D-glycerate, depending on assay temperature); Persephonella marina [Costa 2007]
- 2-O-(alpha-D-glucopyranosyl)-3-phospho-D-glycerate + H2O -> 2-O-(alpha-D-glucopyranosyl)-D-glycerate + phosphate (the Vmax/Km-value for 2-O-(alpha-D-glucopyranosyl)-3-phospho-D-glycerate is about 2fold higher than the value for 2-O-(alpha-D-mannopyranosyl)-3-phospho-D-glycerate at 30°C and at 50°C. The Vmax/Km-value for 2-O-(alpha-D-glucopyranosyl)-3-phospho-D-glycerate is similar to the value for 2-O-(alpha-D-mannopyranosyl)-3-phospho-D-glycerate at 70°C and at 90°C); Thermus thermophilus [Costa 2006]
- 2-O-(alpha-D-glucopyranosyl)-3-phospho-D-glycerate + H2O -> 2-O-(alpha-D-glucopyranosyl)-D-glycerate + phosphate (the Vmax/Km-value for 2-O-(alpha-D-glucosyl)-3-phospho-D-glycerate is about 2fold higher than the value for 2-O-(alpha-D-mannosyl)-3-phospho-D-glycerate); Methanococcoides burtonii [Costa 2006]
- 2-O-(alpha-D-mannopyranosyl)-3-phospho-D-glycerate + H2O -> 2-O-(alpha-D-mannopyranosyl)-D-glycerate + phosphate (the Vmax/Km-value for 2-O-(alpha-D-glucopyranosyl)-3-phospho-D-glycerate is 6-7fold higher than the value for 2-O-(alpha-D-mannosyl)-3-phospho-D-glycerate, depending on assay temperature); Persephonella marina [Costa 2007]
- 2-O-(alpha-D-mannopyranosyl)-3-phospho-D-glycerate + H2O -> 2-O-(alpha-D-mannopyranosyl)-D-glycerate + phosphate (the Vmax/Km-value for 2-O-(alpha-D-glucopyranosyl)-3-phospho-D-glycerate is about 2fold higher than the value for 2-O-(alpha-D-mannopyranosyl)-3-phospho-D-glycerate at 30°C and at 50°C. The Vmax/Km-value for 2-O-(alpha-D-glucopyranosyl)-3-phospho-D-glycerate is similar to the value for 2-O-(alpha-D-mannopyranosyl)-3-phospho-D-glycerate at 70°C and at 90°C); Thermus thermophilus [Costa 2006]
- 2-O-(alpha-D-mannopyranosyl)-3-phospho-D-glycerate + H2O -> 2-O-(alpha-D-mannopyranosyl)-D-glycerate + phosphate (the Vmax/Km-value for 2-O-(alpha-D-glucosyl)-3-phospho-D-glycerate is about 2fold higher than the value for 2-O-(alpha-D-mannopyranosyl)-3-phospho-D-glycerate); Methanococcoides burtonii [Costa 2006]
- 4-nitrophenyl phosphate + H2O -> 4-nitrophenol + phosphate; Mycobacterium tuberculosis [Zheng 2014]

Metals and ions:
- Ca2+, Sr2+, Ba2+, Cu2+, and Zn2+, have no effect on GpgP activity at any concentration; Methanococcoides burtonii [Costa 2006]
- K+, Ca2+, Sr2+, Cu2+, Ba2+, and Zn2+, do not stimulate GpgP activity at any concentration; Persephonella marina [Costa 2007]
- Co2+ (at 50°C, divalent cations are absolutely required for GpgP activity with 2-O-(alpha-D-glucosyl)-3-phospho-D-glycerate as the substrate. However, when 2-O-(alpha-D-mannosyl)-3-phospho-D-glycerate is the substrate, 3% activity is detected without cations, and the preferred metal ion with both substrates is Co2+ (10 mM). At 30°C, GpgP retains 37% of its enzyme activity towards 2-O-(alpha-D-glucosyl)-3-phospho-D-glycerate and 12% activity towards 2-O-(alpha-D-mannosyl)-3-phospho-D-glycerate in a reaction mixture without cations compared to the activity with 10 mM K+ and Co2+); Methanococcoides burtonii [Costa 2006]
- Co2+ (stimulates activity with 2-O-(alpha-D-glucopyranosyl)-3-phospho-D-glycerate or 2-O-(alpha-D-mannopyranosyl)-3-phospho-D-glycerate); Persephonella marina [Costa 2007]
- K+ (at 30°C, GpgP retains 37% of its enzyme activity towards 2-O-(alpha-D-glucosyl)-3-phospho-D-glycerate and 12% activity towards 2-O-(alpha-D-mannosyl)-3-phospho-D-glycerate in a reaction mixture without cations compared to the activity with 10 mM K+ and Co2+. Potassium chloride, in the concentration range of 10 to 100 mM, stimulates enzyme activity about 40% at 50°C, but only when 2-O-(alpha-D-mannosyl)-3-phospho-D-glycerate is the substrate. However, at 30°C, K+ has a stimulatory effect towards 2-O-(alpha-D-glucosyl)-3-phospho-D-glycerate, but not with 2-O-(alpha-D-mannosyl)-3-phospho-D-glycerate as the substrate); Methanococcoides burtonii [Costa 2006]
- Mg2+ (0.1 mM is sufficient to promote the dephosphorylation of 2-O-(alpha-D-glucopyranosyl)-3-phospho-D-glycerate. Maximal activation of dephosphorylation of 2-O-(alpha-D-glucopyranosyl)-3-phospho-D-glycerate at 0.1 mM Mg2+. Maximal activation of dephosphorylation of 2-O-(alpha-D-mannopyranosyl)-3-phospho-D-glycerate at 10 mM Mg2+); Persephonella marina [Costa 2007]
- Mg2+ (at 50°C, divalent cations are absolutely required for GpgP activity with 2-O-(alpha-D-glucosyl)-3-phospho-D-glycerate as the substrate. Mg2+ and, to a lesser extent, Ni2+ can replace Co2+); Methanococcoides burtonii [Costa 2006]
- Mn2+ (enzyme activity is not detected with Mn2+ when 2-O-(alpha-D-glucosyl)-3-phospho-D-glycerate is used, while Mn2+ had a strong stimulatory effect (85% of the maximal activity with Co2+) with 2-O-(alpha-D-mannosyl)-3-phospho-D-glycerate); Methanococcoides burtonii [Costa 2006]
- Mn2+ (stimulates activity with 2-O-(alpha-D-glucopyranosyl)-3-phospho-D-glycerate or 2-O-(alpha-D-mannopyranosyl)-3-phospho-D-glycerate); Persephonella marina [Costa 2007]
- Ni2+ (at 50°C, divalent cations are absolutely required for GpgP activity with 2-O-(alpha-D-glucosyl)-3-phospho-D-glycerate as the substrate. Mg2+ and, to a lesser extent, Ni2+ can replace Co2+); Methanococcoides burtonii [Costa 2006]

Inhibitors (-):
- EDTA; Persephonella marina [Costa 2007]

KM:
- 0.08 mM for 2-O-(alpha-D-glucopyranosyl)-3-phospho-D-glycerate (pH 7.6, 30°C); Methanococcoides burtonii [Costa 2006]
- 0.1 mM for 2-O-(alpha-D-glucopyranosyl)-3-phospho-D-glycerate (pH 7.6, 30°C); Thermus thermophilus [Costa 2006]
- 0.11 mM for 2-O-(alpha-D-mannopyranosyl)-3-phospho-D-glycerate (pH 7.6, 30°C); Thermus thermophilus [Costa 2006]
- 0.19 mM for 2-O-(alpha-D-glucopyranosyl)-3-phospho-D-glycerate (pH 7.0, 70°C); Persephonella marina [Costa 2007]
- 0.21 mM for 2-O-(alpha-D-glucopyranosyl)-3-phospho-D-glycerate (pH 7.0, 90°C); Persephonella marina [Costa 2007]
- 0.27 mM for 2-O-(alpha-D-glucopyranosyl)-3-phospho-D-glycerate (pH 7.6, 50°C); Methanococcoides burtonii [Costa 2006]
- 0.28 mM for 2-O-(alpha-D-mannopyranosyl)-3-phospho-D-glycerate (pH 7.6, 50°C); Methanococcoides burtonii [Costa 2006]
- 0.36 mM for 2-O-(alpha-D-glucopyranosyl)-3-phospho-D-glycerate (pH 7.0, 70°C); Persephonella marina [Costa 2007]
- 0.36 mM for 2-O-(alpha-D-glucopyranosyl)-3-phospho-D-glycerate (pH 7.6, 50°C); Thermus thermophilus [Costa 2006]
- 0.37 mM for 2-O-(alpha-D-mannopyranosyl)-3-phospho-D-glycerate (pH 7.6, 50°C); Thermus thermophilus [Costa 2006]
- 0.41 mM for 2-O-(alpha-D-glucopyranosyl)-3-phospho-D-glycerate (pH 7.0, 90°C); Persephonella marina [Costa 2007]
- 0.43 mM for 2-O-(alpha-D-glucopyranosyl)-3-phospho-D-glycerate (pH 7.0, 85°C); Persephonella marina [Costa 2007]
- 0.53 mM for 2-O-(alpha-D-glucopyranosyl)-3-phospho-D-glycerate (pH 7.0, 85°C); Persephonella marina [Costa 2007]
- 0.79 mM for 2-O-(alpha-D-glucopyranosyl)-3-phospho-D-glycerate (pH 7.6, 70°C); Thermus thermophilus [Costa 2006]
- 0.83 mM for 2-O-(alpha-D-mannopyranosyl)-3-phospho-D-glycerate (pH 7.6, 70°C); Thermus thermophilus [Costa 2006]
- 0.9 mM for 2-O-(alpha-D-mannopyranosyl)-3-phospho-D-glycerate (pH 7.6, 90°C); Thermus thermophilus [Costa 2006]
- 1.1 mM for 2-O-(alpha-D-glucopyranosyl)-3-phospho-D-glycerate (pH 7.6, 90°C); Thermus thermophilus [Costa 2006]

kcat/KM:
- the Vmax/Km-value for 2-O-(alpha-D-glucopyranisyl)-3-phospho-D-glycerate is about 2fold higher than the value for 2-O-(alpha-D-mannopyranosyl)-3-phospho-D-glycerate at 30°C and at 50°C. The Vmax/Km-value for 2-O-(alpha-D-glucopyranosyl)-3-phospho-D-glycerate is similat to the value for 2-O-(alpha-D-mannopyranosyl)-3-phospho-D-glycerate at 70°C and at 90°C; Thermus thermophilus [Costa 2006]
- the Vmax/Km-value for 2-O-(alpha-D-glucopyranosyl)-3-phospho-D-glycerate is about 2fold higher than the value for 2-O-(alpha-D-mannopyranosyl)-3-phospho-D-glycerate; Methanococcoides burtonii [Costa 2006]

Function:
- metabolism (the protein is involved in the biosynthesis of methylglucose lipopolysaccharides which regulate the biosynthesis of mycolic acid); Mycobacterium tuberculosis [Uddin 2019]

Expression:
- the transcript abundance of the enzyme gene has no significant changes over those from the control condition during hyper-osmotic conditions; Gimesia maris, Rubinisphaera brasiliensis [Ferreira 2016]
- down-regulated (the enzyme expression is slightly down-regulated under nitrogen deficient conditions); Gimesia maris, Rubinisphaera brasiliensis [Ferreira 2016]

Localisation:
- cytoplasm; Mycobacterium tuberculosis [Uddin 2019]

Variants:
- E84Q (mutant shows only 40% of catalytic activity compared to wild-type); Mycobacterium tuberculosis [Zheng 2014]
- H159A (mutation almost completely abolishes catalytic activity); Mycobacterium tuberculosis [Zheng 2014]
- L209E (mutation results in monomeric GpgP, rendering the enzyme incapable of dephosphorylation. Mutation almost completely abolishes catalytic activity); Mycobacterium tuberculosis [Zheng 2014]
- N17A (mutation almost completely abolishes catalytic activity); Mycobacterium tuberculosis [Zheng 2014]
- Q23A (mutant shows only 20% of catalytic activity compared to wild-type); Mycobacterium tuberculosis [Zheng 2014]
- R10A (mutation almost completely abolishes catalytic activity); Mycobacterium tuberculosis [Zheng 2014]
- R60A (mutation almost completely abolishes catalytic activity); Mycobacterium tuberculosis [Zheng 2014]

Subunits:
- dimer; Mycobacterium tuberculosis [Zheng 2014]
- monomer (1 * 31200, calculated from sequence); Persephonella marina [Costa 2007]

Molecular weight:
- 31200 Da (1 * 31200, calculated from sequence); Persephonella marina [Costa 2007]
- 39160 Da (gel filtration); Persephonella marina [Costa 2007]

pH optimum:
- 5.5 (substrate: 2-O-(alpha-D-glucopyranosyl)-3-phospho-D-glycerate); Methanococcoides burtonii [Costa 2006]
- 6.5 (2-O-(alpha-D-glucopyranosyl)-3-phospho-D-glycerate as substrate); Persephonella marina [Costa 2007]
- 6.5 (substrate: 2-O-(alpha-D-mannopyranosyl)-3-phospho-D-glycerate); Methanococcoides burtonii [Costa 2006]
- 7 (2-O-(alpha-D-glucopyranosyl)-3-phospho-D-glycerate as substrate); Persephonella marina [Costa 2007]
- 7 (assay at); Mycobacterium tuberculosis [Zheng 2014]

pH range:
- 4.5-9 (pH 4.5: about 40% of maximal activity, pH 9.0: about 45% of maximal activity, substrate: 2-O-(alpha-D-glucopyranosyl)-3-phospho-D-glycerate); Methanococcoides burtonii [Costa 2006]
- 5.3-7.5 (pH 5.3: about 60% of maximal activity with 2-O-(alpha-D-glucopyranosyl)-3-phospho-D-glycerate or 2-O-(alpha-D-mannopyranosyl)-3-phospho-D-glycerate as substrate, pH 8.5: about 35% of maximal activity with 2-O-(alpha-D-glucopyranosyl)-3-phospho-D-glycerate as substrate, about 80% of maximal activity with 2-O-(alpha-D-mannosyl)-3-phospho-D-glycerate as substrate); Persephonella marina [Costa 2007]

Temperature optimum:
- 37 °C (assay at); Mycobacterium tuberculosis [Zheng 2014]
- 50 °C (substrate: 2-O-(alpha-D-glucopyranosyl)-3-phospho-D-glycerate); Methanococcoides burtonii [Costa 2006]
- 60 °C (substrate: 2-O-(alpha-D-mannopyranosyl)-3-phospho-D-glycerate); Methanococcoides burtonii [Costa 2006]
- 85 °C; Persephonella marina [Costa 2007]

Temperature range:
- 30-70 °C (30°C: about 55% of maximal activity, 70°C: about 50% of maximal activity, substrate: 2-O-(alpha-D-glucopyranosyl)-3-phospho-D-glycerate); Methanococcoides burtonii [Costa 2006]
- 50-70 °C (50°C: about 60% of maximal activity, 70°C: about 60% of maximal activity, substrate: 2-O-(alpha-D-mannopyranosyl)-3-phospho-D-glycerate); Methanococcoides burtonii [Costa 2006]
- 60-100 °C (60°C: about 30% of maximal activity with 2-O-(alpha-D-mannopyranosyl)-3-phospho-D-glycerate as substrate, about 50% of maximal activity with 2-O-(alpha-D-glucopyranosyl)-3-phospho-D-glycerate as substrate, 100°C: about 15% of maximal activity with 2-O-(alpha-D-glucopyranosyl)-3-phospho-D-glycerate or 2-O-(alpha-D-mannopyranosyl)-3-phospho-D-glycerate as substrate); Persephonella marina [Costa 2007]

Thermal stability:
- 23 °C (half-life: 165 h); Methanococcoides burtonii [Costa 2006]
- 4 °C (half-life: 198 h); Methanococcoides burtonii [Costa 2006]
- 50 °C (half-life: 12 min); Methanococcoides burtonii [Costa 2006]
- 70 °C (half-life: 462 min); Persephonella marina [Costa 2007]
- 85 °C (half-life: 12 min); Persephonella marina [Costa 2007]

Crystal structure:
- crystal structures of apo-, vanadate-bound, and phosphate-bound MtbGpgP are refined to 1.95 A, 2.3 A and 1.77 A, respectively. Enzyme consists of a single domain made up of a central beta-sheet flanked by alpha-helices on either side. The active site is located in a positively charged cleft situated above the central beta-sheet; Mycobacterium tuberculosis [Zheng 2014]

Cloning:
- expressed in Escherichia coli; Methanococcoides burtonii, Mycobacterium tuberculosis [Costa 2006, Zheng 2014]
- overexpressed as His-tagged proteins in Escherichia coli; Persephonella marina [Costa 2007]

Purification:
- recombinant enzyme; Methanococcoides burtonii [Costa 2006]
- recombinant GpgS protein; Persephonella marina [Costa 2007]

Names used:
- GpgP; Persephonella marina, Methanococcoides burtonii, Thermus thermophilus, Mycobacterium tuberculosis, Gimesia maris, Rubinisphaera brasiliensis [Costa 2007, Costa 2006, Uddin 2019, Ferreira 2016]
- GpgP protein; Persephonella marina [Costa 2007]
- MtbGpgP; Mycobacterium tuberculosis [Zheng 2014]
- Rv2419c; Mycobacterium tuberculosis [Zheng 2014]

References:
[Costa 2007] Costa, J.; Empadinhas, N.; da Costa, M.S. Glucosylglycerate biosynthesis in the deepest lineage of the bacteria: characterization of the thermophilic proteins GpgS and GpgP from Persephonella marina (2007), J. Bacteriol., 189, 1648-1654.
[Costa 2006] Costa, J.; Empadinhas, N.; Goncalves, L.; Lamosa, P.; Santos, H.; da Costa, M.S. Characterization of the biosynthetic pathway of glucosylglycerate in the archaeon Methanococcoides burtonii (2006), J. Bacteriol., 188, 1022-1030.
[Zheng 2014] Zheng, Q.; Jiang, D.; Zhang, W.; Zhang, Q.; Zhao, Q.; Jin, J.; Li, X.; Yang, H.; Bartlam, M.; Shaw, N.; Zhou, W.; Rao, Z. Mechanism of dephosphorylation of glucosyl-3-phosphoglycerate by a histidine phosphatase (2014), J. Biol. Chem., 289, 21242-21251.
[Uddin 2019] Uddin, R.; Zahra, N.; Azam, S. Identification of glucosyl-3-phosphoglycerate phosphatase as a novel drug target against resistant strain of Mycobacterium tuberculosis (XDR1219) by using comparative metabolic pathway approach (2019), Comput. Biol. Chem., 79, 91-102 .
[Ferreira 2016] Ferreira, C.; Soares, A.R.; Lamosa, P.; Santos, M.A.; da Costa, M.S. Comparison of the compatible solute pool of two slightly halophilic planctomycetes species, Gimesia maris and Rubinisphaera brasiliensis (2016), Extremophiles, 20, 811-820 .